SynGO synapse annotation of Faah
GO-CAM causal activity model. Organism: Rattus norvegicus.
Rationale: Figure 4, 10: immunogold-EM of the hippocampus and amygdala showed FAAH (fatty-acid amide hydrolase) localization to dendritic spines but not presynaptic terminals. Figure 12: immunogold-EM of the cerebellum showed (a minor subpopulation of) FAAH labelled axon terminals that formed synapses on FAAH-negative somata and dendrites. Figure 3: FAAH was not detectable in GABAergic interneurons. Figure 1: FAAH antibody specificity was verified by immunostaining hippocampal sections from FAAH-KO mice. Authors discussed the overall localization of FAAH; "As expected from its structure, FAAH may be located on the cytoplasmic surface of membranes. However, quite unexpectedly, the enzyme was primarily associated with intracellular membranes, including smooth endoplasmic reticulum cisternae and the external surface of the mitochondria, but not with the plasma membrane.". Experimental description: Both mice and rats were used. Assume rat was used in the EM localizations, as the title of the paper states: "Segregation of two endocannabinoid-hydrolyzing enzymes into pre- and postsynaptic compartments in the rat hippocampus, cerebellum and amygdala" antibody: "Two antibodies were used to visualize the distribution of FAAH at the cellular and subcellular levels. Anti-FAAH was raised against FAAH-GST fusion protein, while the anti-FAAH-ΔTM was raised against a native, 6X-His tagged truncation of FAAH. Staining with the two antibodies resulted in identical labelling pattern, as shown in Fig. 1 in the hippocampus. The specificity of the FAAH antibodies was verified by immunostaining hippocampal sections from FAAH-KO mice"
Gene products: Faah

Annotated activities:
1. activity of Faah [electron microscopy, immunodetection assay: PMID 15233753]
   occurs in: postsynapse (part of hippocampal formation) [PMID 15233753]
2. activity of Faah [electron microscopy, immunodetection assay: PMID 15233753]
   occurs in: postsynapse (part of amygdala) [PMID 15233753]